MPS IIIA - Sanfilippo syndrome A

Organism: Homo sapiens
Source: Reactome R-HSA-2206307

Part of: Mucopolysaccharidoses

Mucopolysaccharidosis III (MPS III, Sanfilippo syndrome) was described in 1963 by a pediatrician named Sylvester Sanfilippo (J. Pediat. 63: 837-838, 1963, no reference). Mucopolysaccharidosis IIIA (MPS IIIA, Sanfilippo syndrome A, MIM:252900) is a rare, autosomal recessive lysosomal storage disease characterised by severe CNS degeneration in early childhood leading to death between 10 and 20 years of age. A deficiency of the enzyme N-sulphoglucosamine sulphohydrolase (SGSH, MIM:605270), which normally hydrolyses the sulfate group from the terminal N-sulphoglucosamine residue of heparan sulfate (HS), leads to the build-up of HS in cells and tissues and its presence in urine (van de Kamp et al. 1981, Yogalingam & Hopwood 2001, de Ruijter et al. 2011). The gene encoding N-sulfoglucosamine sulfohydrolase, SGSH, was cloned in 1995 (Scott et al.1995) and, later, shown to contain 8 exons spanning approximately 11 kb (Karageorgos et al. 1996).
Evidence (PubMed): 11668611, 21235449, 7493035, 8946167, 6796310

Steps (the source gives no order):

Step 1. Defective SGSH does not hydrolyse Heparan sulfate chain(2)
MPS IIIA (Sanfilippo syndrome A, mucopolysaccharidosis IIIA, MIM:252900) is a rare, autosomal recessive lysosomal storage disease. A deficiency of the enzyme N-sulphoglucosamine sulphohydrolase (SGSH, MIM:605270), which normally hydrolyses the sulfate group from the terminal N-sulphoglucosamine residue of heparan sulfate (HS) leads to the build up of HS in cells and tissues, characterised by severe CNS degeneration in early childhood leading to death between 10 and 20 years of age.
Four mutations (R74C, R245H, S66W, and 1091delC) are known to be prevalent in Polish (Bunge et al. 1997), Dutch (Weber et al. 1997), Italian (Di Natale et al. 1998), and Spanish (Montfort et al. 1998) populations, respectively. These mutations abolish the activity of SGSH being associated with the classic severe phenotype.
Failed reaction: it does not take place, and no products form. Normal inputs: 2 H2O + Heparan sulfate chain(2)
Location: lysosomal lumen
Defective catalyst: SGSH mutants:Ca2+, lacking its normal N-sulfoglucosamine sulfohydrolase activity (EC 3.10.1.1)
Where:
  Heparan sulfate chain(2) = alpha-D-GlcNS6S-(1->4)-beta-D-IdoA2S-(1->4)-alpha-D-GlcNS3S-(1->4)-beta-D-GlcA-(1->3)-beta-D-Gal-(1->3)-beta-D-Gal-(1->4)-beta-D-Xyl-yl group
  SGSH mutants:Ca2+ = complex of Ca2+, SGSH mutants
  SGSH mutants = any of SGSH C1091del, SGSH R245H, SGSH R74C, SGSH S66W
  SGSH C1091del: with Deletion of residues 1091 to 1091
Evidence (PubMed): 9744479, 9554748, 9285796, 9401012

Step 2. Defective SGSH does not hydrolyse Heparan sulfate chain(7)
MPS IIIA (Sanfilippo syndrome A, mucopolysaccharidosis IIIA, MIM:252900) is a rare, autosomal recessive lysosomal storage disease. A deficiency of the enzyme N-sulphoglucosamine sulphohydrolase (SGSH, MIM:605270), which normally hydrolyses the sulfate group from the terminal N-sulphoglucosamine residue of heparan sulfate (HS) leads to the build up of HS in cells and tissues, characterised by severe CNS degeneration in early childhood leading to death between 10 and 20 years of age.
Four mutations (R74C, R245H, S66W, and 1091delC) are known to be prevalent in Polish (Bunge et al. 1997), Dutch (Weber et al. 1997), Italian (Di Natale et al. 1998), and Spanish (Montfort et al. 1998) populations, respectively. These mutations abolish the activity of SGSH being associated with the classic severe phenotype.
Failed reaction: it does not take place, and no products form. Normal inputs: 2 H2O + GlcNS3S- group
Location: lysosomal lumen
Defective catalyst: SGSH mutants:Ca2+, lacking its normal N-sulfoglucosamine sulfohydrolase activity (EC 3.10.1.1)
Where:
  GlcNS3S- group = alpha-D-GlcNS3S-(1->4)-beta-D-GlcA-(1->3)-beta-D-Gal-(1->3)-beta-D-Gal-(1->4)-beta-D-Xyl-yl group
Evidence (PubMed): 9744479, 9554748, 9285796, 9401012

Participating genes (1): SGSH